Type I sodium-phosphate co-transporters
Class: transporter

Members:
Sodium/phosphate cotransporter 1: SLC17A1 (solute carrier family 17 member 1)
Sodium/phosphate cotransporter 3: SLC17A2 (solute carrier family 17 member 2)
Sodium/phosphate cotransporter 4: SLC17A3 (solute carrier family 17 member 3)
Sodium/phosphate cotransporter homolog: SLC17A4 (solute carrier family 17 member 4)